EMBRYONAL CELL CARCINOMA
Organism: Homo sapiens
Source: DisGeNet, disease

Members (3):
1. FGFR3, STK10, STK11